EC 1.1.99.14: glycolate dehydrogenase (BRENDA)
Synonyms: GADH, GDH, GlcD, GlcD1, GlcD2, GlcDH, glycolate dehydrogenase, glycolate dehydrogenase I, glycolate oxidoreductase, glycolic acid dehydrogenase, More
BRENDA pathways: glycolate and glyoxylate degradation
KEGG pathways: Glyoxylate and dicarboxylate metabolism; Microbial metabolism in diverse environments
MetaCyc pathways: D-xylose degradation IV; L-arabinose degradation IV; glycolate and glyoxylate degradation I; glycolate and glyoxylate degradation II; glycolate and glyoxylate degradation III; photorespiration II; photorespiration III

Lord, J.M. Glycolate oxidoreductase in Escherichia coli (1971), Biochim. Biophys. Acta, 267, 227-237.
Organisms: Escherichia coli
Natural substrates and products: glycolate + acceptor -> glyocylate + reduced acceptor (the bacterial enzyme catalyzes phenazine methosulfate dependent reduction of 2,6-dichlorophenolindophenol or cytochrome c)
Substrates and products: (R)-lactate + acceptor -> pyruvate + reduced acceptor (best substrate); (R)-lactate + acceptor -> pyruvate + reduced acceptor (artificial acceptor 2,6-dichlorophenolindophenol is reduced via phenazine methosulfate, cytochrome c can replace 2,6-dichlorophenolindophenol); (S)-lactate + acceptor -> pyruvate + reduced acceptor (about 16% activity of glycolate); DL-malate + acceptor -> 2-oxosuccinate + reduced acceptor (about 3% activity of glycolate); glycolate + acceptor -> glyoxylate + reduced acceptor (artificial acceptor 2,6-dichlorophenolindophenol is reduced via phenazine methosulfate, cytochrome c can replace 2,6-dichlorophenolindophenol); glyoxylate + acceptor -> oxalate + reduced acceptor (about 6% activity of glycolate); phosphoglycolate + acceptor -> ? + reduced acceptor (about 9% activity of glycolate)
Cofactors: 2,6-dichlorophenolindophenol (in vitro requirement, terminal acceptor); cytochrome c (can replace dichlorophenolindophenol as acceptor); FAD, FMN, NAD+, NADP+, oxidized glutathione, KNO3, ferricyanide, FeCl3, cytochrome c do not stimulate electron transfer from glycolate to dichlorophenolindophenol; phenazine methosulfate (transfers electrons from the substrate preferentially to 2,6-dichlorophenolindophenol)
Inhibitors (-): CuSO4; cytochrome c (inhibits rate of phenazine methosulfate stimulated dichlorophenolindophenol reduction); HgCl2 (complete); K3[Fe(CN)6] (complete inhibition); KCN; high ionic strength; overview over inhibitors at different concentrations; PCMB; ZnCl2
KM: 0.04 mM for glycolate; 0.7 mM for D(-)-lactate
Specific activity: 0.14 µmol/min/mg (glyoxylate formation in the presence of phenazine methosulfate); 0.15 µmol/min/mg (crude extract); 3.1 µmol/min/mg (partially purified protein)
Localisation: cytoplasm
pH optimum: 8-8.8
pH range: 7.3-9 (about half-maximal activity at pH 7.3 and 9.0)
Temperature optimum: 30 °C (assay at)
Storage: 2°C, half-life of 10 days, FMN or FAD do not restore activity
Purification: partially, from cells grown on glycolate

Paul, J.S.; Volcani, B.E. Photorespiration in diatoms. The oxidation of glycolic acid in Thallassiosira pseudonana (Cyclotella nana) (1974), Arch. Microbiol., 101, 115-120.
Organisms: Thalassiosira pseudonana
Protein: Guillard strain 3H; Cyclotella nana
Substrates and products: (R)-lactate + acceptor -> pyruvate + reduced acceptor; (S)-lactate + acceptor -> pyruvate + reduced acceptor; glycolate + 2,6-dichlorophenolindophenol <=> glyoxylate + reduced 2,6-dichlorophenolindophenol; glyoxylate + acceptor -> oxalate + reduced acceptor (2,6-dichlorophenolindophenol as acceptor, no reaction with O2 as acceptor)
Cofactors: 2,6-dichlorophenolindophenol (in vitro requirement, terminal acceptor); phenazine methosulfate (in vitro requirement)
Inhibitors (-): high ionic strength; NEM; PCMB
KM: 16 mM for glycolate; 22 mM for L(+)-lactate; 28 mM for D(-)-lactate
Specific activity: 0.009 µmol/min/mg
Localisation: particle-bound
pH optimum: 8.7

Sallal, A.K.J.; Al-Hasan, R.H.; Nimer, N.A. Localization of glycollate dehydrogenase in Dunaliella salina (1987), Planta, 171, 429-432.
Organisms: Dunaliella salina
Inhibitors (-): KCN; NaN3
Specific activity: 0.042 µmol/min/mg
Localisation: thylakoid membrane (by differential centrifugation and sucrose density gradient centrifugation)

Yokota, A.; Kitaoka, S. The mechanism of induction of glycolate excretion by aminooxyacetate in low CO2-grown Euglena gracilis Z (1987), Agric. Biol. Chem., 51, 665-670.
Organisms: Euglena gracilis, Euglena gracilis Z
Protein: Z [Euglena gracilis, Euglena gracilis Z]
Natural substrates and products: glycolate + acceptor -> glyocylate + reduced acceptor (in green algae the enzyme is part of glycolate metabolism) [Euglena gracilis, Euglena gracilis Z]
Substrates and products: glycolate + acceptor -> glyoxylate + reduced acceptor [Euglena gracilis, Euglena gracilis Z]
Inhibitors (-): Aminooxyacetate (competitive to glycolate and glyoxylate) [Euglena gracilis]; glyoxylate (strong, competitive to glycolate) [Euglena gracilis]
Ki: 0.01 mM for glyoxylate [Euglena gracilis]; 1.2 mM for Aminooxyacetate [Euglena gracilis]
KM: 0.16 mM for glycolate [Euglena gracilis]

Stabenau, H.; Winkler, U.; Saeftel, W. Localization of glycolate dehydrogenase in two species of Dunaliella (1993), Planta, 191, 362-364.
Organisms: Dunaliella primolecta, Dunaliella primolecta 183.80, Dunaliella salina
Protein: green algae, starin 19-3 [Dunaliella salina]
Cofactors: 2,6-dichlorophenolindophenol (in vitro requirement, terminal acceptor) [Dunaliella primolecta, Dunaliella salina]
Localisation: mitochondrion (by sucrose density gradient centrifugation) [Dunaliella primolecta, Dunaliella salina]

Sallal, A.K.J. Effects of crude oil and hydrocarbons on glycolate dehydrogenase of Anacystis nidulans (1997), Microbios, 90, 33-43.
Organisms: Synechococcus elongatus PCC 7942 = FACHB-805, Synechococcus elongatus PCC 7942 = FACHB-805 1405-1
Activators (+): dodecane (65% increase of activity at 1.75% (v/v)) [Synechococcus elongatus PCC 7942 = FACHB-805]
Inhibitors (-): crude oil (33-54% inhibition at 1-2 ml l-1, complete inhibition at 4 ml l-1) [Synechococcus elongatus PCC 7942 = FACHB-805]; Cyclohexane (33-68% inhibition at 0.01-0.03% (v/v), complete inhibition at 0.04% (v/v)) [Synechococcus elongatus PCC 7942 = FACHB-805]

Bari, R.; Kebeish, R.; Kalamajka, R.; Rademacher, T.; Peterhansel, C. A glycolate dehydrogenase in the mitochondria of Arabidopsis thaliana (2004), J. Exp. Bot., 55, 623-630.
Organisms: Arabidopsis thaliana
Protein: ecotype Columbia
Natural substrates and products: glycolate + acceptor -> glyoxylate + reduced acceptor (involved in the photorespiration pathway)
Substrates and products: glycolate + acceptor -> glyoxylate + reduced acceptor
Cofactors: organic cofactor required for reaction
Localisation: mitochondrion
Cloning: complementation of glycolate dehydrogenase deficient Escherichia coli
Names used: distinct from peroxisomal glycolate oxidase, EC 1.1.3.15

Eisenhut, M.; Kahlon, S.; Hasse, D.; Ewald, R.; Lieman-Hurwitz, J.; Ogawa, T.; Ruth, W.; Bauwe, H.; Kaplan, A.; Hagemann, M. The plant-like C2 glycolate cycle and the bacterial-like glycerate pathway cooperate in phosphoglycolate metabolism in cyanobacteria (2006), Plant Physiol., 142, 333-342.
Organisms: Synechocystis sp.
Protein: strain PCC 6803, gene glcD
Natural substrates and products: glycolate + NAD+ -> glyoxylate + NADH (the enzyme is involved in the bacterial 2-phosphoglycolate pathway, overview)
Substrates and products: glycolate + NAD+ -> glyoxylate + NADH
Cofactors: NAD+
Specific activity: determination of internal glycolate concentrations
Variants: construction of GlcD-deficient mutants, co-mutation of other enzymes of the alternative bacterial glycerate pathway, progressive segregation, genotyping and metabolic analysis, growth phenotypes under normal and carbon limited conditions, overview
pH optimum: 7 (assay at)
Cloning: gene glcD, expression of N-terminally Strep-tagged enzyme in Escherichia coli strain BL21
Purification: recombinant N-terminally Strep-tagged enzyme from Escherichia coli strain BL21 by streptavidin-tactin affinity chromatography
Names used: GlcD

Niessen, M.; Thiruveedhi, K.; Rosenkranz, R.; Kebeish, R.; Hirsch, H.J.; Kreuzaler, F.; Peterhaensel, C. Mitochondrial glycolate oxidation contributes to photorespiration in higher plants (2007), J. Exp. Bot., 58, 2709-2715.
Organisms: Arabidopsis thaliana
Protein: AtGDH, wild type and AtGDH T-DNA insertion mutants, line N501490 and N526859
Substrates and products: 2,6-dichlorophenol-indophenol + acceptor -> ? (DCIP decoloration assay, mitochondrial glycolate oxidation contributes to photorespiration in higher plants); glycolate + acceptor -> glyoxylate + reduced acceptor
Specific activity: 0.005 µmol/min/mg (N52 mutant); 0.015 µmol/min/mg (at 400 ppm CO2); 0.035 µmol/min/mg (at 100 ppm CO2)
Localisation: mitochondrion
Source tissue: leaf
Names used: glycolate dehydrogenase (GDH)

Eisenhut, M.; Ruth, W.; Haimovich, M.; Bauwe, H.; Kaplan, A.; Hagemann, M. The photorespiratory glycolate metabolism is essential for cyanobacteria and might have been conveyed endosymbiontically to plants (2008), Proc. Natl. Acad. Sci. USA, 105, 17199-17204.
Organisms: Synechocystis sp. PCC 6803
Protein: slr0806 (P74033), glcD (Q55124)
Names used: GlcD1; GlcD2; glycolate dehydrogenase

Isobe, K.; Watabe, S.; Yamada, M. Characterization and application of a glycolate dehydrogenase from Trichoderma harzianum AIU 353 (2012), J. Mol. Catal. B, 83, 94-99.
Organisms: Trichoderma harzianum, Trichoderma harzianum AIU 353
Natural substrates and products: the enzyme does not require NAD+ and NADP+ as an electron carrier, and primary alcohols, dihydric alcohols and aliphatic aldehydes are not oxidized. Ethanol, 1-propanol, 2-propanol, 1-butanol, ethylene glycol, propylene glycol, 1,3-propanediol, glycerol, glyoxylate, glyoxal, methylglyoxal, acetaldehyde, propylaldehyde, L-malic acid, L-kactic acid, D-malic acid and L-tartaric acid are inert [Trichoderma harzianum, Trichoderma harzianum AIU 353]
Substrates and products: dihydroxyacetone + nitro blue tetrazolium -> ? + reduced nitro blue tetrazolium (162% activity compared to glycolate) [Trichoderma harzianum, Trichoderma harzianum AIU 353]; DL-glyceraldehyde + nitro blue tetrazolium -> ? + reduced nitro blue tetrazolium (78% activity compared to glycolate) [Trichoderma harzianum, Trichoderma harzianum AIU 353]; DL-lactate + nitro blue tetrazolium -> ? + reduced nitro blue tetrazolium (235% activity compared to glycolate) [Trichoderma harzianum, Trichoderma harzianum AIU 353]; glycolaldehyde + nitro blue tetrazolium -> ? + reduced nitro blue tetrazolium (38% activity compared to glycolate) [Trichoderma harzianum]; glycolate + 2,6-dichlorophenolindophenol -> glyoxylate + reduced 2,6-dichlorophenolindophenol [Trichoderma harzianum, Trichoderma harzianum AIU 353]; glycolate + nitro blue tetrazolium -> glyoxylate + reduced nitro blue tetrazolium (100% activity) [Trichoderma harzianum]; L-lactate + nitro blue tetrazolium -> ? + reduced nitro blue tetrazolium (232% activity compared to glycolate) [Trichoderma harzianum]; methyl glycolate + nitro blue tetrazolium -> methyl glyoxylate + reduced nitro blue tetrazolium (82% activity compared to glycolate) [Trichoderma harzianum]
Inhibitors (-): 8-oxyquinoline (80% residual activity at 1 mM) [Trichoderma harzianum]; Co2+ (88% residual activity at 1 mM) [Trichoderma harzianum]; Cu2+ (complete inhibition at 1 mM) [Trichoderma harzianum]; DW 1750000 (91% residual activity at 1 mM) [Trichoderma harzianum]; Fe3+ (73% residual activity at 1 mM) [Trichoderma harzianum]; glyoxylate (79% residual activity at 1 mM) [Trichoderma harzianum]; Hg2+ (2% residual activity at 1 mM) [Trichoderma harzianum]; hydrazine (77% residual activity at 1 mM) [Trichoderma harzianum]; hydroxylamine (83% residual activity at 1 mM) [Trichoderma harzianum]; iodoacetic acid (63% residual activity at 1 mM) [Trichoderma harzianum]; Mn2+ (complete inhibition at 1 mM) [Trichoderma harzianum]; not inhibited by semicarbazide, 4-chloromercuribenzoic acid and EDTA [Trichoderma harzianum]; N-ethylmaleimide (56% residual activity at 1 mM) [Trichoderma harzianum]; Ni2+ (complete inhibition at 1 mM) [Trichoderma harzianum]; o-phenanthroline (88% residual activity at 1 mM) [Trichoderma harzianum]; Sodium azide (85% residual activity at 1 mM) [Trichoderma harzianum]; Zn2+ (76% residual activity at 1 mM) [Trichoderma harzianum]
KM: 0.15 mM for Nitro blue tetrazolium (at pH 7.0 and 30°C) [Trichoderma harzianum]; 0.94 mM for glycolate (at pH 7.0 and 30°C) [Trichoderma harzianum]; 3.6 mM for L-lactate (at pH 7.0 and 30°C) [Trichoderma harzianum]; 49.5 mM for dihydroxyacetone (at pH 7.0 and 30°C) [Trichoderma harzianum]
Specific activity: 0.00165 µmol/min/mg (crude cell extract, at pH 7.0 and 30°C) [Trichoderma harzianum]; 0.727 µmol/min/mg (after 440fold purification, at pH 7.0 and 30°C) [Trichoderma harzianum]
Subunits: heterotetramer (1 * 107000 + 1 * 81000 + 1 * 53000 + 1 * 38000, SDS-PAGE) [Trichoderma harzianum]
Molecular weight: 38000 Da (1 * 107000 + 1 * 81000 + 1 * 53000 + 1 * 38000, SDS-PAGE) [Trichoderma harzianum]; 53000 Da (1 * 107000 + 1 * 81000 + 1 * 53000 + 1 * 38000, SDS-PAGE) [Trichoderma harzianum]; 81000 Da (1 * 107000 + 1 * 81000 + 1 * 53000 + 1 * 38000, SDS-PAGE) [Trichoderma harzianum]; 107000 Da (1 * 107000 + 1 * 81000 + 1 * 53000 + 1 * 38000, SDS-PAGE) [Trichoderma harzianum]; 280000 Da (gel filtration) [Trichoderma harzianum]
pH optimum: 7 [Trichoderma harzianum]
Temperature optimum: 30 °C [Trichoderma harzianum]
pI: 5.1 (isoelectric focusing) [Trichoderma harzianum]
pH stability: 5-6.5 (more than 80% of enzyme activity remains in the pH range between 5.0 and 6.5 for 20 min at 20°C) [Trichoderma harzianum]
Thermal stability: 20-60 °C (when the enzyme is incubated with 0.1 M potassium phosphate buffer, pH 6.0, at 2060°C for 30 min, approximately 90% of the enzyme activity remain below 20°C, but the activity completely disappears at 40°C) [Trichoderma harzianum]
Purification: ammonium sulfate precipitation, DEAE-Toyopearl column chromatography, Q-Toyopearl column chromatography, and Toyopearl, GigaCap Q-Toyopearl column chromatography, hydroxyapatite column chromatography, and gel filtration [Trichoderma harzianum]
Names used: GADH [Trichoderma harzianum]

Dalal, J.; Lopez, H.; Vasani, N.B.; Hu, Z.; Swift, J.E.; Yalamanchili, R.; Dvora, M.; Lin, X.; Xie, D.; Qu, R.; Sederoff, H.W. A photorespiratory bypass increases plant growth and seed yield in biofuel crop Camelina sativa (2015), Biotechnol. Biofuels, 8, 175.
Organisms: Camelina sativa
Natural substrates and products: glycolate + acceptor -> glyoxylate + reduced acceptor
Localisation: chloroplast
Cloning: expressed in Camelina sativa
Names used: GDH

Noelke, G.; Houdelet, M.; Kreuzaler, F.; Peterhaensel, C.; Schillberg, S. The expression of a recombinant glycolate dehydrogenase polyprotein in potato (Solanum tuberosum) plastids strongly enhances photosynthesis and tuber yield (2014), Plant Biotechnol. J., 12, 734-742.
Organisms: Escherichia coli
Natural substrates and products: glycolate + acceptor -> glyoxylate + reduced acceptor
Inhibitors (-): cyanide
Function: physiological function (the expression of recombinant glycolate dehydrogenase polyprotein in potato plastids strongly enhances photosynthesis and tuber yield)
Cloning: expressed in Solanum tuberosum plastids
Names used: GlcDH

Ahmad, R.; Bilal, M.; Jeon, J.; Kim, H.; Park, Y.; Shah, M.; Kwon, S. Improvement of biomass accumulation of potato plants by transformation of cyanobacterial photorespiratory glycolate catabolism pathway genes (2016), Plant Biotechnol. Rep., 10, 269-276.
Organisms: Synechocystis sp.
Natural substrates and products: glycolate + acceptor -> glyoxylate + reduced acceptor
Cloning: expressed in Solanum tuberosum
Names used: GDH; GlcD1; glycolate dehydrogenase I

Aboelmy, M.H.; Peterhansel, C. Enzymatic characterization of Chlamydomonas reinhardtii glycolate dehydrogenase and its nearest proteobacterial homologue (2014), Plant Physiol. Biochem., 79, 25-30.
Organisms: Chlamydomonas reinhardtii
Substrates and products: D-lactate + 2,6-dichlorophenolindophenol -> ? (100% activity with D-lactate and 2,6-dichlorophenolindophenol); D-lactate + phenazine methosulfate -> ? (93% activity compared to 2,6-dichlorophenolindophenol); glycerate 3-phosphate + 2,6-dichlorophenolindophenol -> ? (2.9% activity compared to D-lactate); glycolate + 2,6-dichlorophenolindophenol -> glyoxylate + reduced 2,6-dichlorophenolindophenol (71.7% activity compared to D-lactate); L-lactate + 2,6-dichlorophenolindophenol -> ? (12.4% activity compared to D-lactate); no activity with formate, malate, acetate, FAD, FMN, NAD+, NADP+, or cytochrome c; succinate + 2,6-dichlorophenolindophenol -> ? (8.5% activity compared to D-lactate)
Inhibitors (-): CuSO4 (complete inhibition at 2 mM); EDTA (8% inhibition at 10 mM); KCN (complete inhibition at 2 mM)
KM: 0.21 mM for glycolate (with 2,6-dichlorophenolindophenol as cosubstrate, at pH 8.0 and 30°C); 0.45 mM for D-lactate (with 2,6-dichlorophenolindophenol as cosubstrate, at pH 8.0 and 30°C)
kcat: 1.93 s-1 for glycolate (with 2,6-dichlorophenolindophenol as cosubstrate, at pH 8.0 and 30°C); 5.42 s-1 for L-lactate (with 2,6-dichlorophenolindophenol as cosubstrate, at pH 8.0 and 30°C); 5.42 s-1 for D-lactate (with 2,6-dichlorophenolindophenol as cosubstrate, at pH 8.0 and 30°C)
kcat/KM: 10.92 mM-1 s-1 for glycolate (with 2,6-dichlorophenolindophenol as cosubstrate, at pH 8.0 and 30°C); 13 mM-1 s-1 for D-lactate (with 2,6-dichlorophenolindophenol as cosubstrate, at pH 8.0 and 30°C)
pH optimum: 8
Temperature optimum: 30 °C
Cloning: expressed in Escherichia coli BL21(DE3) cells
Names used: GlcDH